Candidate Homo sapiens genes, from OCR of the figure and alias matching: MAPK8, MAPK11, PIK3R4, PIK3R5, MAPK3, MAPK13, PIK3CD, MAPK1, MAPK9, MAPK14, MAPK12, PIK3R3, PIK3CB, IGF1R, PIK3CA, PIK3R6, PIK3CG, MAPK10

Caption: Insulin binds both to the insulin receptor (IR) and to insulin-like growth factor receptor 1 (IGF-1R). The binding of insulin to IGF-1R activates both phosphoinositol-3-kinase pathway (PI3K), which activates the metabolic pathway, and mitogen-activated-protein-kinase (MAPK), which promotes cell growth and cell proliferation. The binding of insulin to IR is responsible for the metabolic actions of insulin.
Paper: Metformin and Cancer. Natalia G. Vallianou, et al. Rev Diabet Stud. 2013 Winter;10(4):228-235. PMC4160009, F2
Pathway figure: Metformin and Cancer
